tcdA protein, Clostridium difficile
Homo sapiens, Comparative Toxicogenomics Database, MeSH C041348

TcdA protein, Clostridium difficile results in increased activity of protein:
- CASP3, CASP6, CASP8, CASP9 (PMID 16368960)

TcdA protein, Clostridium difficile results in decreased expression of mRNA:
- CCN1, CCN2 (PMID 33251692)

TcdA protein, Clostridium difficile results in decreased expression of protein:
- WWTR1, YAP1 (PMID 33251692)

TcdA protein, Clostridium difficile results in increased cleavage of protein:
- BID (PMID 16368960)

Interactions in context:
- alanylglutamine inhibits the reaction [tcdA protein, Clostridium difficile results in increased activity of CASP8 protein] (PMID 16368960)
- YAP1 protein inhibits the reaction [tcdA protein, Clostridium difficile results in decreased expression of CCN1 mRNA] (PMID 33251692)
- YAP1 protein inhibits the reaction [tcdA protein, Clostridium difficile results in decreased expression of CCN2 mRNA] (PMID 33251692)
- benzyloxycarbonylleucyl-leucyl-leucine aldehyde inhibits the reaction [tcdA protein, Clostridium difficile results in decreased expression of WWTR1 protein] (PMID 33251692)
- tcdA protein, Clostridium difficile promotes the reaction [toxB protein, Clostridium difficile results in decreased expression of WWTR1 protein] (PMID 33251692)
- toxB protein, Clostridium difficile promotes the reaction [tcdA protein, Clostridium difficile results in decreased expression of WWTR1 protein] (PMID 33251692)
- benzyloxycarbonylleucyl-leucyl-leucine aldehyde inhibits the reaction [tcdA protein, Clostridium difficile results in decreased expression of YAP1 protein] (PMID 33251692)
- tcdA protein, Clostridium difficile promotes the reaction [toxB protein, Clostridium difficile results in decreased expression of YAP1 protein] (PMID 33251692)
- toxB protein, Clostridium difficile promotes the reaction [tcdA protein, Clostridium difficile results in decreased expression of YAP1 protein] (PMID 33251692)

Effects on cell and tissue processes:
- alanylglutamine inhibits the reaction [tcdA protein, Clostridium difficile results in increased apoptotic process], in Cell Line, Intestinal Mucosa, Epithelial Cells (PMID 16368960)
- tcdA protein, Clostridium difficile results in increased apoptotic process, in Cell Line, Intestinal Mucosa, Epithelial Cells (PMID 16368960)
- tcdA protein, Clostridium difficile results in decreased cellular metabolic process, in HCT116 Cells (PMID 33251692)
- tcdA protein, Clostridium difficile results in decreased cellular metabolic process, in Colon, Cell Line, Tumor (PMID 33251692)
- YAP1 protein inhibits the reaction [tcdA protein, Clostridium difficile results in decreased cellular metabolic process], in HCT116 Cells (PMID 33251692)
- YAP1 protein inhibits the reaction [tcdA protein, Clostridium difficile results in decreased cellular metabolic process], in Colon, Cell Line, Tumor (PMID 33251692)
- [YAP1 protein affects cellular response to toxic substance] which affects the susceptibility to tcdA protein, Clostridium difficile, in HCT116 Cells (PMID 33251692)
- [YAP1 protein affects cellular response to toxic substance] which affects the susceptibility to tcdA protein, Clostridium difficile, in Colon, Cell Line, Tumor (PMID 33251692)
- tcdA protein, Clostridium difficile affects cytoskeleton organization, in HCT116 Cells (PMID 33251692)
- YAP1 protein inhibits the reaction [tcdA protein, Clostridium difficile affects cytoskeleton organization], in HCT116 Cells (PMID 33251692)
- aristolochic acid I inhibits the reaction [tcdA protein, Clostridium difficile results in decreased filamentous actin], in Colon, Cell Line, Tumor (PMID 18381687)
- erbstatin inhibits the reaction [tcdA protein, Clostridium difficile results in decreased filamentous actin], in Colon, Cell Line, Tumor (PMID 18381687)
- Quinacrine inhibits the reaction [tcdA protein, Clostridium difficile results in decreased filamentous actin], in Colon, Cell Line, Tumor (PMID 18381687)
- tcdA protein, Clostridium difficile results in decreased filamentous actin, in Colon, Cell Line, Tumor (PMID 18381687)
- tcdA protein, Clostridium difficile affects stress fiber assembly, in HCT116 Cells (PMID 33251692)
- YAP1 protein inhibits the reaction [tcdA protein, Clostridium difficile affects stress fiber assembly], in HCT116 Cells (PMID 33251692)
